The Chromatin Signaling Pathway: Diverse Mechanisms of Recruitment of Histone-Modifying Enzymes and Varied Biological Outcomes
The Chromatin Signaling Pathway: Diverse Mechanisms of Recruitment of Histone-Modifying Enzymes and Varied Biological Outcomes. Edwin Smith, et al. Mol Cell. ;40(5):689-701. PMC3037032, F3

Methylation of histone H3K36 in the body of actively transcribed genes (see ) can be bound by the chromodomain-containing protein, Eaf3, as part of the Rpd3S deacetylase complex. This process helps to reposition nucleosomes in the wake of transcribing RNA Pol II. In the absence of Rpd3S, nucleosomes are misplaced, resulting in the exposure of cryptic start sites that can lead to the formation of aberrant transcription. Thus, recruitment of Rpd3S by a histone modification placed by passing RNA polymerase complexes can maintain transcriptional fidelity. However, at most genes, Rpd3S can be recruited directly through the interaction with the Serine 5 phosphorylated form of the RNA Pol II CTD (, F. Robert, unpublished data). These findings indicate that the relative contribution of H3K36 methylation and CTD phosphorylation on the recruitment of Rpd3S can be gene specific and context dependent.
